Curated lipid reactions of one Homo sapiens enzyme (SwissLipids):

- 2 [Fe(II)-cytochrome b5] + 2 H(+) + hexadecanoyl-CoA + O2 => (9Z)-hexadecenoyl-CoA + 2 [Fe(III)-cytochrome b5] + 2 H2O [RHEA:36932]
- 2 [Fe(II)-cytochrome b5] + 2 H(+) + O2 + octadecanoyl-CoA => (9Z)-octadecenoyl-CoA + 2 [Fe(III)-cytochrome b5] + 2 H2O [RHEA:19722]

Name of this entry: SCD5 (Stearoyl-CoA desaturase 5, Q86SK9), Homo sapiens.